MNXR171714: reaction in the MetaNetX namespace

Reaction: 1-O-methyl-(9Z,12Z)-octadecadienoate (MNXM106622) + O2 (MNXM735438) = 1-O-methyl-(9R)-hydroperoxy-(10E,12Z)-octadecadienoate (MNXM747825)
Mass and charge balanced.
Compounds:
- 1-O-methyl-(9Z,12Z)-octadecadienoate (MNXM106622; chebi:69080), C19H34O2, charge 0, SMILES CCCCC/C=C\C/C=C\CCCCCCCC(=O)OC
- O2 (MNXM735438; chebi:15379), O2, charge 0, SMILES O=O
- 1-O-methyl-(9R)-hydroperoxy-(10E,12Z)-octadecadienoate (MNXM747825; chebi:145036), C19H34O4, charge 0, SMILES CCCCC/C=C\C=C\[C@@H](CCCCCCCC(=O)OC)OO

The same reaction in each source database:
- Rhea 61872: 1-O-methyl-(9Z,12Z)-octadecadienoate + O2 = 1-O-methyl-(9R)-hydroperoxy-(10E,12Z)-octadecadienoate
